Organism: Helicosporidium sp. subsp. Simulium jonesii (Green alga)

Sub-pathway: malonyl-CoA from acetyl-CoA
Step 1 of 1: Acetyl-coenzyme A carboxylase carboxyl transferase subunit beta, gene accD, UniProt Q2EEX4, EC 2.1.3.15
  N(6)-carboxybiotinyl-L-lysyl-[protein] + acetyl-CoA = N(6)-biotinyl-L-lysyl-[protein] + malonyl-CoA [RHEA:54728]
  Cofactors: Zn(2+)
  Location: Plastid
  Evidence for the pathway: by sequence model

Pathway: malonyl-CoA biosynthesis (lipid metabolism) in Helicosporidium sp. subsp. Simulium jonesii (Green alga).
